Methiocarb
Frankliniella occidentalis, Comparative Toxicogenomics Database, MeSH D008714

Methiocarb results in decreased activity of protein:
- ACHE (PMID 10826201)
